TRMT11 (Homo sapiens): relations recorded in Comparative Toxicogenomics Database
Gene-to-gene relations here were derived automatically, often by joining two papers through a shared chemical. They need not mean that one gene acts on the other.

TRMT11 has its expression controlled by NOG [PMID 27188386]; PPARA [PMID 19710929].
TRMT11 has its state changed by OGA.
TRMT11 is affected by 2,3,7,8-tetrachlorodibenzodioxine [PMID 20106945, 21632981]; 2-methylcholine [PMID 21179406]; N(alpha)-methyl-L-tryptophan [PMID 31054353]; Resveratrol [PMID 23557933]; Selenium [PMID 19244175]; Vitamin E [PMID 19244175]; acrylamide [PMID 32763439]; aristolochic acid A [PMID 33212167]; benzene [PMID 19162166]; cyclosporin A [PMID 20106945, 25562108]; dicrotophos [PMID 28302478]; dorsomorphin [PMID 27188386]; enzyme inhibitor [PMID 23301498]; iron dichloride [PMID 35984750]; perfluorooctane-1-sulfonic acid [PMID 27153767]; pirinixic acid [PMID 19710929]; quercetin [PMID 21632981]; sunitinib [PMID 31533062]; valproic acid [PMID 17292431, 23179753, 24935251, 25192806, 25979313, 26272509 and 2 more].